Drug: Ecalcidene (USAN/INN)
KEGG drug D03930

Properties:
  Formula: C29H45NO3
  Exact mass: 455.3399
  Mol weight: 455.67

Efficacy:
  Antipsoriatic, Vitamin D receptor agonist

Targets:
  NR1I1 (VDR)

Pathways of the targets:
  Endocrine and other factor-regulated calcium reabsorption (hsa04961)

Class:
  Gastrointestinal agent
  DG01607  Vitamin D derivatives

Classification:
  Drug groups > Gastrointestinal agent > DG01607  Vitamin D derivatives
  Target-based classification of drugs > Nuclear receptors > Thyroid hormone like receptors > Vitamin D3 like receptor > NR1I1 (VDR)

Comment:
  Vitamin D analog
  Treatment of psoriasis

Cross-references:
  CAS: 150337-94-3
  PubChem: 47205918
  LigandBox: D03930
